# T-box(Met) regulon

Organism: Clostridium cellulolyticum H10
Source: RegPrecise 3
Regulator type: RNA regulatory element
Size: 1 genes in 1 operons
Method: comparative genomics reconstruction; positions are relative to the first gene's start codon

Regulated operons:
- metS. Element: TACAGGCTGTGAAGA... at -306 (score 74.4). Genes: metS (Ccel_1098): Methionyl-tRNA synthetase (EC 6.1.1.10).

Biological process: Amino acid metabolism
Effector: Met-tRNA
Regulator family: RF00230
Regulog: T-box(Met) - Clostridiaceae
